A KEGG ortholog group

This ortholog is sperm acrosome membrane-associated protein 6.
KEGG ortholog K25514
Symbol: SPACA6

[Genes in model organisms]
- Homo sapiens (human): SPACA6
- Rattus norvegicus (rat): Spaca6
